EC 1.10.3.2: laccase (BRENDA) (part 6 of 24)
Reaction: 4 benzenediol +
Temperature optimum in Bacillus subtilis: 37 °C (assay at) [Durao 2006]; 25 °C (assay at) [Durao 2008b]; 80 °C [Guan 2018]
pH stability in Bacillus subtilis: 6.8 (half-life: 6 months) [Guan 2018]; 9 (half-life: 15 days) [Guan 2018]; 9 (stable for 10 h) [Guan 2018]
Thermal stability in Bacillus subtilis: 80 °C (half life 2-4 h) [Martins 2002]; T1 copper depletion is a key event in inactivation and a determinant of the thermodynamic stability, thermodynamic stability of wild-type and mutant proteins, overview [Durao 2006]; 20-80 °C (stable from 20°C-80°C) [Guan 2018]; 80 °C (half-life: 2.5 h) [Guan 2018]; 80 °C (half-life: 112 min) [Guan 2018]
Stability in Bacillus subtilis: unfolding of tertiary structure is a twostate process in the wild-type enzyme, displaying a midpoint at a guanidinium hydrochloride concentration of 4.6 M, unfolding for both mutant enzymes is clearly not a two-state process, overview [Durao 2006]
Crystal structure in Bacillus subtilis: crystals of mutants M502L and M502F are obtained from a crystallization solution containing 12% 2-propanol, 12% of PEG 4000, 0.1 M sodium citrate, pH 5.5, and a protein concentration of about 5 mg/mL, vapour diffusion method, 2 days at room temperature, X-ray diffraction structure determination and analysis at 2.05-2.3 A resolution [Durao 2006]; recombinant mutant enzymes I494A and L386A at 20°C and 10.8 mg/ml or 7.9 mg/ml, respectively, from a crystallization solution containing 0.1 M sodium citrate, 8-10% PEG MME 5000 and 14% propan-2-ol at pH 5.5, X-ray diffraction structure determination and analysis at 1.6-2.9 A resolution, cryoprotection of crystals of mutants I494A and L386A by 22% ethylene glycol or 25% glycerol, respectively [Durao 2008b]
Cloning in Bacillus subtilis: expression of wild-type and mutant enzymes in Escherichia coli strain BL21(DE3) resulting in strains AH3547 and AH3560 [Durao 2008b]; expression in Escherichia coli [Qiao 2017, Guan 2018]
Purification in Bacillus subtilis: recombinant enzyme [Martins 2002, Qiao 2017]
Application in Bacillus subtilis: environmental protection (treating waste water containing synthetic dyes) [Guan 2018]
Names used in Bacillus subtilis: CotA laccase [Durao 2006, Melo 2007, Durao 2008a]; CotA [Durao 2008b, Gupta 2010]; laccases are members of the MCO, multicopper oxidase, family of enzymes [Durao 2008b]; Benzenediol:oxygen oxidoreductase [Guan 2018]; CotA-laccase [Guan 2018]
KM (mM) in Bacillus subtilis: 0.008 syringaldazine mutant enzyme M502F [Melo 2007]; 0.009 syringaldazine mutant enzyme M502L [Melo 2007]; 0.01 syringaldazine wild-type enzyme [Melo 2007]
kcat (1/s) in Bacillus subtilis: 0.01 syringaldazine mutant enzyme M502F [Melo 2007]; 7.4 syringaldazine mutant enzyme M502L [Melo 2007]; 18.4 syringaldazine wild-type enzyme [Melo 2007]

Protein in Trametes polyzona: studied in [Chairin 2013, Ezike 2020, Aka 2021]
Natural substrates and products in Trametes polyzona: 4 catechol + O2 -> 4 1,2-benzoquinone + 2 H2O [Chairin 2013]
Substrates and products in Trametes polyzona: 2,2'-azino-bis(3-ethylbenzthiazoline-6-sulfonic acid) + O2 -> ? [Chairin 2013]; 2,6-dimethoxyphenol + O2 -> ? [Chairin 2013]; guaiacol + O2 -> ? [Chairin 2013]; L-DOPA + O2 -> ? [Chairin 2013]; 2,2'-azino-bis(3-ethylbenzothiazoline-6-sulfonic acid) + O2 -> ? [Ezike 2020]; Coomassie brilliant blue + O2 -> ? (72.35% decolourisation efficiency) [Ezike 2020]; Erichrome black + O2 -> ? (40.20% decolourisation efficiency) [Ezike 2020]; Malachite Green + O2 -> ? (57.84% decolourisation efficiency) [Ezike 2020]; Methyl orange + O2 -> ? (47.55% decolourisation efficiency) [Ezike 2020]; low decolourisation efficiency towards Azure B (1.78 %) and methylene blue (0.38 %) [Ezike 2020]; guaiacol + O2 -> 6-methoxycyclohexa-2,4-dienone + H2O [Aka 2021]
Metals and ions in Trametes polyzona: copper (multi-copper containing oxidase) [Ezike 2020]; Mg2+ (50 mM, slight stimulation (105%)) [Ezike 2020]; Ag3+ (2.5 mM, activates to 115.94% of control) [Aka 2021]; Al3+ (2.5 mM, activates to 109.42% of control) [Aka 2021]; Cu2+ (2.5 mM, activates to 237.68% of control) [Aka 2021]; Fe3+ (2.5 mM, activates to 114.49% of control) [Aka 2021]; K+ (2.5 mM, activates to 117.39% of control) [Aka 2021]; Mn2+ (2.5 mM, activates to 105.03% of control) [Aka 2021]; Zn2+ (2.5 mM, activates to 102.89% of control) [Aka 2021]
Activators (+) in Trametes polyzona: hexane (25%, activates to 106.13% of control) [Aka 2021]
Inhibitors (-) in Trametes polyzona: Al3+ (14% inhibition at 5 mM) [Chairin 2013]; Co2+ (28% inhibition at 5 mM) [Chairin 2013]; Cr3+ (23% inhibition at 5 mM) [Chairin 2013]; Cu2+ (19% inhibition at 5 mM) [Chairin 2013]; DTT (complete inhibition at 1 mM) [Chairin 2013]; Fe2+ (95% inhibition at 5 mM) [Chairin 2013]; L-cysteine (complete inhibition at 10 mM) [Chairin 2013]; Mg2+ (6% inhibition at 5 mM) [Chairin 2013]; NaCl (50% inhibition at 20 mM, the inhibitory effect of chloride ions is reversible) [Chairin 2013]; NaN3 (complete inhibition at 0.1 mM) [Chairin 2013]; Zn2+ (19% inhibition at 5 mM) [Chairin 2013]; Ba2+ (10 mM, 26% loss of activity) [Ezike 2020]; Ca2+ (30 mM, 85% loss of activity) [Ezike 2020]; Co2+ (10 mM, 99% loss of activity) [Ezike 2020]; Cu2+ (10 mM, 23% loss of activity) [Ezike 2020]; EDTA (1 mM, 74.2% inhibition) [Ezike 2020]; Fe2+ (10 mM, 97% loss of activity) [Ezike 2020]; Hg2+ (10 mM, 80% loss of activity) [Ezike 2020]; L-cysteine (1 mM, 65.05% inhibition) [Ezike 2020]; Mg2+ (10 mM, 23% loss of activity) [Ezike 2020]; Mn2+ (50 mM, 100% loss of activity) [Ezike 2020]; Pb2+ (10 mM, 56% loss of activity) [Ezike 2020]; SDS (1 mM, 83.33% inhibition) [Ezike 2020]; Sodium azide (1 mM, 91.4% inhibition) [Ezike 2020]; Sodium cyanide (1 mM, 81.18% inhibition) [Ezike 2020]; Urea (45.69% inhibition) [Ezike 2020]; Zn2+ (50 mM, 97% loss of activity) [Ezike 2020]; acetone (25%, 20% inhibition) [Aka 2021]; butanol (25%, 42% inhibition) [Aka 2021]; chloroform (25%, 25% inhibition) [Aka 2021]; ethanol (25%, 28% inhibition) [Aka 2021]; methanol (25%, 17% inhibition) [Aka 2021]; Mg2+ (2.5 mM 9% inhibition) [Aka 2021]; SDS and EDTA did not inhibit enzyme activity [Aka 2021]; NaCl (1 M, 90% inhibition) [Aka 2021]; Propanol (25%, 17% inhibition) [Aka 2021]; Triton X (2%, 61% inhibition) [Aka 2021]; Tween 80 (2%, 51% inhibition) [Aka 2021]
KM in Trametes polyzona: 0.15 mM for 2,2'-azino-bis(3-ethylbenzthiazoline-6-sulfonic acid) (pH 5.0, temperature not specified in the publication) [Chairin 2013]; 0.503 mM for 2,6-dimethoxyphenol (pH 5.0, temperature not specified in the publication) [Chairin 2013]; 1.89 mM for guaiacol (pH 5.0, temperature not specified in the publication) [Chairin 2013]; 4.08 mM for catechol (pH 5.0, temperature not specified in the publication) [Chairin 2013]; 6.28 mM for L-Dopa (pH 5.0, temperature not specified in the publication) [Chairin 2013]; 0.00866 mM for 2,2'-azino-bis(3-ethylbenzothiazoline-6-sulfonic acid) (pH 4.5, 25°C) [Ezike 2020]; 0.7 mM for guaiacol (pH and temperature not specified in the publication) [Aka 2021]
kcat in Trametes polyzona: 38.2 s-1 for 2,6-dimethoxyphenol (pH 5.0, temperature not specified in the publication) [Chairin 2013]; 83.2 s-1 for L-Dopa (pH 5.0, temperature not specified in the publication) [Chairin 2013]; 92.2 s-1 for guaiacol (pH 5.0, temperature not specified in the publication) [Chairin 2013]; 125 s-1 for catechol (pH 5.0, temperature not specified in the publication) [Chairin 2013]; 594 s-1 for 2,2'-azino-bis(3-ethylbenzthiazoline-6-sulfonic acid) (pH 5.0, temperature not specified in the publication) [Chairin 2013]
kcat/KM in Trametes polyzona: 13.3 mM-1 s-1 for L-Dopa (pH 5.0, temperature not specified in the publication) [Chairin 2013]; 30.6 mM-1 s-1 for catechol (pH 5.0, temperature not specified in the publication) [Chairin 2013]; 48.7 mM-1 s-1 for guaiacol (pH 5.0, temperature not specified in the publication) [Chairin 2013]; 75.9 mM-1 s-1 for 2,6-dimethoxyphenol (pH 5.0, temperature not specified in the publication) [Chairin 2013]; 3960 mM-1 s-1 for 2,2'-azino-bis(3-ethylbenzthiazoline-6-sulfonic acid) (pH 5.0, temperature not specified in the publication) [Chairin 2013]
Specific activity in Trametes polyzona: 60.8 µmol/min/mg (purified native extracellular enzyme, pH 5.0, temperature not specified in the publication, substrate 2,6-dimethoxyphenol) [Chairin 2013]
Localisation in Trametes polyzona: extracellular [Chairin 2013, Aka 2021]
Source tissue in Trametes polyzona: laccase from Trametes polyzona WR710-1 is produced under solid-state fermentation using the peel from the Tangerine orange (Citrus reticulata Blanco) as substrate [Chairin 2013]
Subunits in Trametes polyzona: monomer (1 * 71000, SDS-PAGE) [Chairin 2013]; monomer (1 * 66000, SDS-PAGE) [Ezike 2020]
Molecular weight in Trametes polyzona: 68000 Da (native enzyme, gel filtration) [Chairin 2013]; 71000 Da (1 * 71000, SDS-PAGE) [Chairin 2013]; 66000 Da (SDS-PAGE) [Ezike 2020]; 31000 Da [Aka 2021]
pH optimum in Trametes polyzona: 2 (with substrate 2,2'-azino-bis(3-ethylbenzthiazoline-6-sulfonic acid)) [Chairin 2013]; 4 (with substrates L-DOPA, guaiacol, and catechol) [Chairin 2013]; 5 (with substrate 2,6-dimethoxyphenol) [Chairin 2013]; 4.5 [Ezike 2020, Aka 2021]
pH range in Trametes polyzona: 3.5-5 (pH 3.5: about 70% of maximal activity, pH 5.0: about 70% of maximal activity) [Ezike 2020]
Temperature optimum in Trametes polyzona: 55 °C [Ezike 2020]; 50 °C [Aka 2021]
Temperature range in Trametes polyzona: 25-95 °C (25°C: about 50% of maximal activity, 95°C: about 40% of maximal activity) [Ezike 2020]
pH stability in Trametes polyzona: 6-8 (stable within this range) [Chairin 2013]; 5.5 (120 min, the enzyme retains about 82% activity) [Ezike 2020]; 5.5-6.5 (most stable within pH of 5.5-6.5) [Ezike 2020]; 6 (120 min, the enzyme retains about 100% activity) [Ezike 2020]; 6.5 (120 min, the enzyme retains about 93% activity) [Ezike 2020]
Thermal stability in Trametes polyzona: 40 °C (purified native enzyme, 60 min, completely stable up to) [Chairin 2013]; 50 °C (purified native enzyme, 60 min, 10% loss of activity) [Chairin 2013]; 70 °C (purified native enzyme, 60 min, inactivation) [Chairin 2013]; 40 °C (30 min, about 20% loss of activity) [Ezike 2020]; 40-50 °C (most stable at a temperature range of 40-50°C) [Ezike 2020]; 50 °C (20 min, 25% loss of activity) [Ezike 2020]; 60 °C (20 min, about 80% loss of activity) [Ezike 2020]; 70 °C (5 min, 90% loss of activity) [Ezike 2020]; 30-60 °C (stability between 30°C and 60°C with a maximum at 50°C) [Aka 2021]
Organic solvents in Trametes polyzona: Acetone (10% (v/v), the enzyme retains more than 89.68% activity) [Ezike 2020]; acetonitrile (10% (v/v), the enzyme retains more than 93.38% activity) [Ezike 2020]; Ethanol (10% (v/v), the enzyme retains more than 92.55% activity. At 50% (v/v), the enzyme loses about 85% activity after 1 h) [Ezike 2020]; Methanol (10% (v/v), the enzyme retains more than 94% activity) [Ezike 2020]; propanol (10% (v/v), the enzyme retains more than 92.89% activity) [Ezike 2020]
Purification in Trametes polyzona: native enzyme 45fold from solid-state fermentation on peel from Citrus reticulata to homogeneity by ammonium sulfate fractionation, anion exchange and hydrophobic interaction chromatography, followed by another step of anion exchange chromatography, ultrafiltration, and gel filtration [Chairin 2013]; partial [Aka 2021]

Protein in Bacillus pumilus: gene cotA [Reiss 2011]; I3RYX9 [Kumar 2016, Guan 2018]; K4PL78 [Ihssen 2017]; studied in [Stanzione 2020]
Substrates and products in Bacillus pumilus: (2E)-3-(3,4-dihydroxyphenyl)prop-2-enoic acid + O2 -> ? [Reiss 2011]; (2E)-3-(4-hydroxy-3-methoxyphenyl)prop-2-enoic acid + O2 -> ? [Reiss 2011]; (2Z,2'Z)-2,2'-(1Z,2Z)-hydrazine-1,2-diylidenebis(3-ethyl-2,3-dihydro-1,3-benzothiazole-6-sulfonic acid) + O2 -> ? [Reiss 2011]; 1-(2,4,5-trihydroxyphenyl)butan-1-one + O2 -> ? [Reiss 2011]; 1-(4-hydroxy-3,5-dimethoxyphenyl)ethanone + O2 -> ? [Reiss 2011]; 2,2'-azino-bis(3-ethylbenzthiazoline-6-sulfonic acid) + O2 -> ? [Reiss 2011]; 2,6-dimethoxyphenol + O2 -> ? [Reiss 2011, Ihssen 2017]; 3,4,5-trihydroxybenzoic acid + O2 -> ? [Reiss 2011]; 3,4-dihydroxybenzoic acid + O2 -> ? [Reiss 2011]; 3-amino-4-hydroxybenzoic acid + O2 -> ? [Reiss 2011]; 3-hydroxy-L-tyrosine + O2 -> ? [Reiss 2011]; 4-(2-aminoethyl)benzene-1,2-diol + O2 -> ? [Reiss 2011]; 4-(hydroxymethyl)-2-methoxyphenol + O2 -> ? [Reiss 2011]; 4-amino-3-hydroxybenzoic acid + O2 -> ? [Reiss 2011]; 4-hydroxy-3,5-dimethoxybenzaldehyde + O2 -> ? [Reiss 2011]; 4-hydroxy-3,5-dimethoxybenzoic acid + O2 -> ? [Reiss 2011]; 4-methylbenzene-1,2-diol + O2 -> ? [Reiss 2011]; 5-(hydroxymethyl)-2-methoxyphenol + O2 -> ? [Reiss 2011]; benzene-1,2,3-triol + O2 -> ? [Reiss 2011]; benzene-1,2-diol + O2 -> ? [Reiss 2011]; syringaldazine + O2 -> ? [Reiss 2011]; 2,2'-azino-bis-(3-ethylbenzthiazoline-6-sulfonic acid) + O2 -> ? [Kumar 2016, Ihssen 2017]; guaiacol + O2 -> ? [Kumar 2016, Ihssen 2017]; a 3D model shows potential binding affinities with ferulic acid, caffeic acid, and vanillin [Kumar 2016]; 2,2'-azino-bis(3-ethylbenzothiazoline-6-sulfonic acid) + O2 -> ? [Guan 2018]
Metals and ions in Bacillus pumilus: Cu2+ (the CotA-type laccase is associated with 4 Cu2+ ions, content determined by inductive coupled plasma optical emission spectroscopy) [Reiss 2011]; copper (multicopper enzyme) [Guan 2018]
KM in Bacillus pumilus: kinetics do not fit a Michaelis-Menten equation [Reiss 2011]; 0.08 mM for 2,2'-azino-bis(3-ethylbenzthiazoline-6-sulfonic acid) (pH 4.0, 22°C, recombinant enzyme) [Reiss 2011]; 0.68 mM for 2,6-dimethoxyphenol (pH 7.0, 22°C, recombinant enzyme) [Reiss 2011]; 0.1329 mM for 2,2'-azino-bis-(3-ethylbenzthiazoline-6-sulfonic acid) (pH 5.0, 30°C) [Kumar 2016]; 7 mM for guaiacol (pH 8.0, 30°C) [Kumar 2016]; 0.11 mM for 2,2'-azino-bis-(3-ethylbenzthiazoline-6-sulfonic acid) (21-23°C, pH not specified in the publication, wild-type enzyme) [Ihssen 2017]; 0.24 mM for guaiacol (22°C, pH 7.0, mutant enzyme L386Q/G417I (variant L2 harbours the insertion of two amino acids (Ser and Pro) after the N-terminal methionine, in addition to the L386Q/G417I substitutions)) [Ihssen 2017]; 0.41 mM for 2,6-dimethoxyphenol (21-23°C, pH not specified in the publication, wild-type enzyme) [Ihssen 2017]; 1.05 mM for guaiacol (22°C, pH 7.0, wild-type enzyme) [Ihssen 2017]; 1.17 mM for 2,2'-azino-bis-(3-ethylbenzthiazoline-6-sulfonic acid) (21-23°C, pH not specified in the publication, mutant enzyme L386Q/G417I (variant L2 harbours the insertion of two amino acids (Ser and Pro) after the N-terminal methionine, in addition to the L386Q/G417I substitutions)) [Ihssen 2017]; 1.39 mM for guaiacol (22°C, pH 7.0, mutant enzyme L386Q/G417I/V482G (variant L9 harbours the insertion of two amino acids (Ser and Pro) after the N-terminal methionine, in addition to the L386Q/G417I/V482G substitutions)) [Ihssen 2017]; 1.83 mM for 2,6-dimethoxyphenol (21-23°C, pH not specified in the publication, mutant enzyme L386Q/G417I/V482G (variant L9 harbours the insertion of two amino acids (Ser and Pro) after the N-terminal methionine, in addition to the L386Q/G417I/V482G substitutions)) [Ihssen 2017]; 2.06 mM for 2,2'-azino-bis-(3-ethylbenzthiazoline-6-sulfonic acid) (21-23°C, pH not specified in the publication, mutant enzyme L386Q/G417I/V482G 2.06 (variant L9 harbours the insertion of two amino acids (Ser and Pro) after the N-terminal methionine, in addition to the L386Q/G417I/V482G substitutions)) [Ihssen 2017]; 2.16 mM for 2,6-dimethoxyphenol (21-23°C, pH not specified in the publication, mutant enzyme L386Q/G417I (variant L2 harbours the insertion of two amino acids (Ser and Pro) after the N-terminal methionine, in addition to the L386Q/G417I substitutions)) [Ihssen 2017]
kcat in Bacillus pumilus: 4.9 s-1 for syringaldazine (pH 6.5, 22°C, recombinant enzyme, with 0.8% v/v DMSO) [Reiss 2011]; 11 s-1 for 2,6-dimethoxyphenol (pH 7.0, 22°C, recombinant enzyme) [Reiss 2011]; 66 s-1 for syringaldazine (pH 7.0, 22°C, recombinant enzyme, with 25% v/v DMSO) [Reiss 2011]; 291 s-1 for 2,2'-azino-bis(3-ethylbenzthiazoline-6-sulfonic acid) (pH 4.0, 22°C, recombinant enzyme) [Reiss 2011]; 40 s-1 for guaiacol (pH 8.0, 30°C) [Kumar 2016]; 377 s-1 for 2,2'-azino-bis-(3-ethylbenzthiazoline-6-sulfonic acid) (pH 5.0, 30°C) [Kumar 2016]; 11.9 s-1 for guaiacol (22°C, pH 7.0, wild-type enzyme) [Ihssen 2017]; 15.7 s-1 for 2,2'-azino-bis-(3-ethylbenzthiazoline-6-sulfonic acid) (21-23°C, pH not specified in the publication, mutant enzyme L386Q/G417I/V482G (variant L9 harbours the insertion of two amino acids (Ser and Pro) after the N-terminal methionine, in addition to the L386Q/G417I/V482G substitutions)) [Ihssen 2017]; 23.2 s-1 for 2,6-dimethoxyphenol (21-23°C, pH not specified in the publication, wild-type enzyme) [Ihssen 2017]; 38.8 s-1 for 2,6-dimethoxyphenol (21-23°C, pH not specified in the publication, mutant enzyme L386Q/G417I/V482G (variant L9 harbours the insertion of two amino acids (Ser and Pro) after the N-terminal methionine, in addition to the L386Q/G417I/V482G substitutions)) [Ihssen 2017]; 39.5 s-1 for guaiacol (22°C, pH 7.0, mutant enzyme L386Q/G417I/V482G (variant L9 harbours the insertion of two amino acids (Ser and Pro) after the N-terminal methionine, in addition to the L386Q/G417I/V482G substitutions)) [Ihssen 2017]; 42.2 s-1 for 2,2'-azino-bis-(3-ethylbenzthiazoline-6-sulfonic acid) (21-23°C, pH not specified in the publication, wild-type enzyme) [Ihssen 2017]; 64.9 s-1 for guaiacol (22°C, pH 7.0, mutant enzyme L386Q/G417I (variant L2 harbours the insertion of two amino acids (Ser and Pro) after the N-terminal methionine, in addition to the L386Q/G417I substitutions)) [Ihssen 2017]; 69.7 s-1 for 2,2'-azino-bis-(3-ethylbenzthiazoline-6-sulfonic acid) (21-23°C, pH not specified in the publication, mutant enzyme L386Q/G417I (variant L2 harbours the insertion of two amino acids (Ser and Pro) after the N-terminal methionine, in addition to the L386Q/G417I substitutions)) [Ihssen 2017]; 80.4 s-1 for 2,6-dimethoxyphenol (21-23°C, pH not specified in the publication, mutant enzyme L386Q/G417I (variant L2 harbours the insertion of two amino acids (Ser and Pro) after the N-terminal methionine, in addition to the L386Q/G417I substitutions)) [Ihssen 2017]
kcat/KM in Bacillus pumilus: 7.61 mM-1 s-1 for 2,2'-azino-bis-(3-ethylbenzthiazoline-6-sulfonic acid) (21-23°C, pH not specified in the publication, mutant enzyme L386Q/G417I/V482G (variant L9 harbours the insertion of two amino acids (Ser and Pro) after the N-terminal methionine, in addition to the L386Q/G417I/V482G substitutions)) [Ihssen 2017]; 11.3 mM-1 s-1 for guaiacol (22°C, pH 7.0, wild-type enzyme) [Ihssen 2017]; 21.2 mM-1 s-1 for 2,6-dimethoxyphenol (21-23°C, pH not specified in the publication, mutant enzyme L386Q/G417I/V482G (variant L9 harbours the insertion of two amino acids (Ser and Pro) after the N-terminal methionine, in addition to the L386Q/G417I/V482G substitutions)) [Ihssen 2017]; 28.5 mM-1 s-1 for guaiacol (22°C, pH 7.0, mutant enzyme L386Q/G417I/V482G (variant L9 harbours the insertion of two amino acids (Ser and Pro) after the N-terminal methionine, in addition to the L386Q/G417I/V482G substitutions)) [Ihssen 2017]; 37.2 mM-1 s-1 for 2,6-dimethoxyphenol (21-23°C, pH not specified in the publication, mutant enzyme L386Q/G417I (variant L2 harbours the insertion of two amino acids (Ser and Pro) after the N-terminal methionine, in addition to the L386Q/G417I substitutions)) [Ihssen 2017]; 57 mM-1 s-1 for 2,6-dimethoxyphenol (21-23°C, pH not specified in the publication, wild-type enzyme) [Ihssen 2017]; 59.6 mM-1 s-1 for 2,2'-azino-bis-(3-ethylbenzthiazoline-6-sulfonic acid) (21-23°C, pH not specified in the publication, mutant enzyme L386Q/G417I (variant L2 harbours the insertion of two amino acids (Ser and Pro) after the N-terminal methionine, in addition to the L386Q/G417I substitutions)) [Ihssen 2017]; 271 mM-1 s-1 for guaiacol (22°C, pH 7.0, mutant enzyme L386Q/G417I (variant L2 harbours the insertion of two amino acids (Ser and Pro) after the N-terminal methionine, in addition to the L386Q/G417I substitutions)) [Ihssen 2017]; 383 mM-1 s-1 for 2,2'-azino-bis-(3-ethylbenzthiazoline-6-sulfonic acid) (21-23°C, pH not specified in the publication, wild-type enzyme) [Ihssen 2017]; 157.86 mM-1 s-1 for 2,2'-azino-bis(3-ethylbenzothiazoline-6-sulfonic acid) (pH and temperature not specified in the publication) [Guan 2018]
Variants in Bacillus pumilus: L386Q/G417I (variant L2 harbours the insertion of two amino acids (Ser and Pro) after the N-terminal methionine, in addition to the L386Q/G417I substitutions. The mutant enzyme exhibits 9-fold higher guaiacol oxidation rates in the lysate compared to the strain expressing the wild-type enzyme) [Ihssen 2017]; L386Q/G417I/V482G (variant L9 harbours the insertion of two amino acids (Ser and Pro) after the N-terminal methionine, in addition to the L386Q/G417I/V482G substitutions. The mutant enzyme exhibits 14-fold higher guaiacol oxidation rates in the lysate compared to the strain expressing the wild-type enzyme. The decline in relative activity from the maximum at pH 4 towards more alkaline pH values is sharper for the mutant enzyme compared to the wild-type with 2,2'-azino-bis-(3-ethylbenzthiazoline-6-sulfonic acid). The mutant enzyme has an increased activity towards the lignin-like model compound guaiacol while retaining the very good thermostability and activity at neutral-to-basic pH of the wild-type enzyme) [Ihssen 2017]
Subunits in Bacillus pumilus: x * 58000, recombinant CotA-type laccase, SDS-PAGE [Reiss 2011]; x * 58880, calculation from sequence [Kumar 2016]
Molecular weight in Bacillus pumilus: 58000 Da (x * 58000, recombinant CotA-type laccase, SDS-PAGE) [Reiss 2011]; 65000 Da [Guan 2018]
pH optimum in Bacillus pumilus: 4-7 (broad optimum, dependent on the substrate) [Reiss 2011]; 5 (substrate: 2,2'-azino-bis-(3-ethylbenzthiazoline-6-sulfonic acid)) [Kumar 2016]; 8 (substrate: guaiacol) [Kumar 2016]; 3.6 (substrate: 2,2'-azino-bis(3-ethylbenzothiazoline-6-sulfonic acid)) [Guan 2018]
pH range in Bacillus pumilus: 2-8 (activity range) [Reiss 2011]
Temperature optimum in Bacillus pumilus: 70 °C [Reiss 2011]; 60 °C (substrate: guaiacol) [Kumar 2016]; 80 °C (substrate: 2,2'-azino-bis-(3-ethylbenzthiazoline-6-sulfonic acid)) [Kumar 2016]; 80 °C (substrate: 2,2'-azino-bis(3-ethylbenzothiazoline-6-sulfonic acid)) [Guan 2018]
Temperature range in Bacillus pumilus: 20-75 °C (activity range) [Reiss 2011]
pI in Bacillus pumilus: 5.8 (calculation from sequence) [Kumar 2016]
pH stability in Bacillus pumilus: 5 (24 h, 25% loss of activity) [Kumar 2016]; 9 (24 h, 15% loss of activity) [Kumar 2016]; 11 (24 h, 40% loss of activity) [Kumar 2016]; stable at alkaline pH [Guan 2018]
Thermal stability in Bacillus pumilus: 30 °C (24 h, 10% loss of activity) [Kumar 2016]; 60 °C (360 min, 40% loss of activity) [Kumar 2016]; 80 °C (90 min, 25% loss of activity) [Kumar 2016]; 90 °C (35 min, 30% loss of activity) [Kumar 2016]; 70 °C (wild-type and mutant enzymes retain more than 50% activity on both 2,2'-azino-bis-(3-ethylbenzthiazoline-6-sulfonic acid) and guaiacol upon incubation at 70 or 80°C for 2h) [Ihssen 2017]; 80 °C (wild-type and mutant enzymes retain more than 50% activity on both 2,2'-azino-bis-(3-ethylbenzthiazoline-6-sulfonic acid) and guaiacol upon incubation at 70 or 80°C for 2h) [Ihssen 2017]; 50 °C (6 h, 50% loss of activity) [Guan 2018]; 80 °C (half-life: 1 h) [Guan 2018]; 80 °C (half-life: 1.14 h) [Guan 2018]
Cloning in Bacillus pumilus: CotA-type laccase, DNA and amino acid sequence determination and analysis, recombinant expression in Escherichia coli strain JM109 [Reiss 2011]; efficiently expressed in Escherichia coli BL21(DE3) and process is developed to harvest maximum potential of the enzyme by the refolding of the inclusion bodies [Kumar 2016]; expression in Escherichia coli [Guan 2018]
Purification in Bacillus pumilus: recombinant CotA-type laccase from Escherichia coli strain JM109 by anion exchange chromatography, ultrafiltration, and gel filtration [Reiss 2011]; wild-type and mutant enzymes [Ihssen 2017]
Application in Bacillus pumilus: synthesis (owing to their broad substrate range laccases are considered to be versatile biocatalysts which are capable of oxidizing natural and non-natural industrial compounds, with water as sole by-product) [Reiss 2011]; degradation (decolorization of industrial dyes. Evans blue decolorization and detoxification) [Stanzione 2020]; environmental protection (decolorization of industrial dyes. Evans blue decolorization and detoxification) [Stanzione 2020]
Names used in Bacillus pumilus: CotA-type laccase [Reiss 2011]; spore coat protein A [Reiss 2011]; CotA [Kumar 2016, Stanzione 2020]; spore coat A protein [Kumar 2016]; Benzenediol:oxygen oxidoreductase [Guan 2018]; CotA-laccase [Guan 2018]

Protein in Melanocarpus albomyces: LAC1 (Q70KY3) [Hakulinen 2002, Hakulinen 2006, Andberg 2009]; studied in [Kiiskinen 2002, Frasconi 2010]; expression inTrichoderma reesei [Kiiskinen 2004]
Natural substrates and products in Melanocarpus albomyces: 4 catechol + O2 -> 4 1,2-benzoquinone + 2 H2O [Frasconi 2010]
Substrates and products in Melanocarpus albomyces: 2,2'-azinobis(3-ethylbenzothiazoline-6-sulfonic acid) + O2 -> ? [Kiiskinen 2002]; 2,6-dimethoxyphenol + O2 -> ? + H2O [Kiiskinen 2002, Kiiskinen 2004]; guaiacol + O2 -> 6-methoxycyclohexa-2,4-dienone + H2O [Kiiskinen 2002]; syringaldazine + O2 -> ? [Kiiskinen 2002, Kiiskinen 2004, Andberg 2009]; 2,2'-azinobis(3-ethylbenzothiazoline-6-sulfonic acid) + O2 -> ? + H2O [Kiiskinen 2004]; guaiacol + O2 -> ? + H2O [Kiiskinen 2004]; 2,2'-azinobis(3-ethylbenzo-6-thiazolinesulfonic acid) + O2 -> ? [Andberg 2009]; 2,6-dimethoxyphenol + O2 -> ? [Andberg 2009]; (2,2,6,6-tetramethyl-piperidine-N-oxyl) radical + O2 -> ? [Frasconi 2010]; 2,2'-azino-bis(3-ethylbenzthiazoline-6-sulfonic acid) + O2 -> ? [Frasconi 2010]; 4-hydroxy-3,5-dimethoxybenzaldehyde azine + O2 -> ? (i.e. syringaldazine) [Frasconi 2010]; dopamine + O2 -> ? [Frasconi 2010]; ferrocenemonocarboxylic acid + O2 -> ? [Frasconi 2010]; ferrocyanide + O2 -> ? [Frasconi 2010]
Metals and ions in Melanocarpus albomyces: copper 4 gatom per mol [Hakulinen 2002]; Cu2+ (four coppers involved in dioxygen binding, a copper T1 forming a mononuclear site and a cluster of three coppers T2, T3, and T3' forming a trinuclear site, binding and coordination structure analysis, overview) [Hakulinen 2006]; Cu2+ (a copper-containing metalloenzyme) [Andberg 2009]
Inhibitors (-) in Melanocarpus albomyces: NaN3 [Andberg 2009]
Ki in Melanocarpus albomyces: 0.0079 mM for NaN3 (pH 4.5, 25°C, recombinant wild-type enzyme versus 2,2'-azinobis(3-ethylbenzo-6-thiazolinesulfonic) acid) [Andberg 2009]; 0.029 mM for NaN3 (pH 4.5, 25°C, recombinant wild-type enzyme, versus 2,6-dimethoxyphenol) [Andberg 2009]; 0.055 mM for NaN3 (pH 4.5, 25°C, recombinant mutant L559A expressed in Saccharomyces cerevisiae, versus 2,6-dimethoxyphenol) [Andberg 2009]; 0.085 mM for NaN3 (pH 4.5, 25°C, recombinant mutant L559A expressed in Saccharomyces cerevisiae versus 2,2'-azinobis(3-ethylbenzo-6-thiazolinesulfonic) acid) [Andberg 2009]
KM in Melanocarpus albomyces: 0.0018 mM for syringaldazine (pH 6.0) [Kiiskinen 2004]; 0.0052 mM for 2,6-dimethoxyphenol (pH 6.0) [Kiiskinen 2004]; 0.27 mM for 2,2'-azinobis(3-ethylbenzothiazoline-6-sulfonic acid) (pH 4.5) [Kiiskinen 2004]; 0.91 mM for guaiacol (pH 6.0) [Kiiskinen 2004]; 0.011 mM for 2,6-dimethoxyphenol (pH 4.5, 25°C, recombinant wild-type enzyme) [Andberg 2009]; 0.016 mM for 2,6-dimethoxyphenol (pH 4.5, 25°C, recombinant mutant L559A expressed in Saccharomyces cerevisiae) [Andberg 2009]; 0.031 mM for syringaldazine (pH 4.5, 25°C, recombinant mutant L559A expressed in Saccharomyces cerevisiae) [Andberg 2009]; 0.037 mM for syringaldazine (pH 4.5, 25°C, recombinant wild-type enzyme) [Andberg 2009]; 0.26 mM for 2,2'-azino-bis(3-ethyl-benzothiazoline-6-sulfonic acid) (pH 4.5, 22°C, recombinant enzyme expressed in Saccharomyces cerevisiae) [Andberg 2009]; 0.28 mM for 2,2'-azino-bis(3-ethyl-benzothiazoline-6-sulfonic acid) (pH 4.5, 25°C, recombinant enzyme expressed in Trichoderma reesei) [Andberg 2009]; 0.4 mM for 2,2'-azino-bis(3-ethyl-benzothiazoline-6-sulfonic acid) (pH 4.5, 25°C, recombinant wild-type enzyme) [Andberg 2009]; 0.9 mM for 2,2'-azino-bis(3-ethyl-benzothiazoline-6-sulfonic acid) (pH 4.5, 25°C, recombinant mutant L559A expressed in Saccharomyces cerevisiae) [Andberg 2009]; Michaelis-Menten steady-state kinetics, overview [Frasconi 2010]; 0.0024 mM for 4-hydroxy-3,5-dimethoxybenzaldehyde azine (pH 5.0, 25°C) [Frasconi 2010]; 0.006 mM for dopamine (pH 5.0, 25°C) [Frasconi 2010]; 0.031 mM for catechol (pH 5.0, 25°C) [Frasconi 2010]; 0.28 mM for 2,2'-azino-bis(3-ethylbenzthiazoline-6-sulfonic acid) (pH 5.0, 25°C) [Frasconi 2010]; 0.41 mM for ferrocenemonocarboxylic acid (pH 5.0, 25°C) [Frasconi 2010]; 0.89 mM for ferrocyanide (pH 5.0, 25°C) [Frasconi 2010]
kcat in Melanocarpus albomyces: 31.7 s-1 for guaiacol (pH 6.0) [Kiiskinen 2004]; 67 s-1 for 2,6-dimethoxyphenol (pH 6.0) [Kiiskinen 2004]; 78.3 s-1 for 2,2'-azinobis(3-ethylbenzothiazoline-6-sulfonic acid) (pH 4.5) [Kiiskinen 2004]; 92 s-1 for syringaldazine (pH 6.0) [Kiiskinen 2004]; 6.57 s-1 for 2,2'-azino-bis(3-ethyl-benzothiazoline-6-sulfonic acid) (pH 4.5, 25°C, recombinant mutant L559A expressed in Saccharomyces cerevisiae) [Andberg 2009]; 9.08 s-1 for 2,6-dimethoxyphenol (pH 4.5, 25°C, recombinant mutant L559A expressed in Saccharomyces cerevisiae) [Andberg 2009]; 10.2 s-1 for 2,6-dimethoxyphenol (pH 4.5, 25°C, recombinant wild-type enzyme) [Andberg 2009]; 21.05 s-1 for syringaldazine (pH 4.5, 25°C, recombinant mutant L559A expressed in Saccharomyces cerevisiae) [Andberg 2009]; 28.1 s-1 for 2,2'-azino-bis(3-ethyl-benzothiazoline-6-sulfonic acid) (pH 4.5, 25°C, recombinant wild-type enzyme) [Andberg 2009]; 40.17 s-1 for syringaldazine (pH 4.5, 25°C, recombinant wild-type enzyme) [Andberg 2009]; 64 s-1 for ferrocyanide (pH 5.0, 25°C) [Frasconi 2010]; 75 s-1 for ferrocenemonocarboxylic acid (pH 5.0, 25°C) [Frasconi 2010]; 88 s-1 for catechol (pH 5.0, 25°C) [Frasconi 2010]; 109 s-1 for 2,2'-azino-bis(3-ethylbenzthiazoline-6-sulfonic acid) (pH 5.0, 25°C) [Frasconi 2010]; 116 s-1 for dopamine (pH 5.0, 25°C) [Frasconi 2010]; 140 s-1 for 4-hydroxy-3,5-dimethoxybenzaldehyde azine (pH 5.0, 25°C) [Frasconi 2010]
kcat/KM in Melanocarpus albomyces: 72 mM-1 s-1 for ferrocyanide (pH 5.0, 25°C) [Frasconi 2010]; 185 mM-1 s-1 for ferrocenemonocarboxylic acid (pH 5.0, 25°C) [Frasconi 2010]; 380 mM-1 s-1 for 2,2'-azino-bis(3-ethylbenzthiazoline-6-sulfonic acid) (pH 5.0, 25°C) [Frasconi 2010]; 1208 mM-1 s-1 for dopamine (pH 5.0, 25°C) [Frasconi 2010]; 2838 mM-1 s-1 for catechol (pH 5.0, 25°C) [Frasconi 2010]; 58330 mM-1 s-1 for 4-hydroxy-3,5-dimethoxybenzaldehyde azine (pH 5.0, 25°C) [Frasconi 2010]
Specific activity in Melanocarpus albomyces: 150 µmol/min/mg (substrate guaiacol, pH 6.0) [Kiiskinen 2004]; 400 µmol/min/mg (substrate 2,6-dimethoxypenol, pH 6.0) [Kiiskinen 2004]; 850 µmol/min/mg (substrate 2,2-azinobis(3-ethylbenzothiazoline-6-sulfonic acid), pH 4.5) [Kiiskinen 2004]; 1070 µmol/min/mg (substrate syringaldazine, pH 6.0) [Kiiskinen 2004]; 24-36.6 µmol/min/mg (recombinant enzyme expressed in Saccharomyces cerevisiae) [Andberg 2009]; 38.4-50.4 µmol/min/mg (recombinant enzyme expressed in Trichoderma reesei) [Andberg 2009]
Function in Melanocarpus albomyces: malfunction (changes in the C-terminus of MaL caused major defects in protein production in both expression hosts) [Andberg 2009]; the laccase from Melanocarpus albomyces is a low redox potential enzyme. Structure-function study, mass spectrometry, overview [Frasconi 2010]
Post-translational modification in Melanocarpus albomyces: glycoprotein [Hakulinen 2002]; glycoprotein (the recombinant MaL, expressed in Saccharomyces cerevisiae, is heavily overglycosylated, while the recombinant enzyme overexpressed in Trichoderma reesei is not) [Andberg 2009]; proteolytic modification (the C-terminus is post-translationally processed after Leu559, leading to removal of the last 14 aminoacids of the mature protein) [Andberg 2009]
Variants in Melanocarpus albomyces: L559A (the C-terminal mutation affects the trinuclear site geometry of the mutant enzyme, which also shows 3-4fold reduced activity compared to the wild-type enzyme) [Andberg 2009]; deletion of the last four amino acids dramatically affected the activity of the enzyme, as the deletion mutant delDSGL559 is practically inactive [Andberg 2009]

References:
[Hakulinen 2002] Hakulinen, N.; Kiiskinen, L.L.; Kruus, K.; Saloheimo, M.; Paananen, A.; Koivula, A.; Rouvinen, J. Crystal structure of a laccase from Melanocarpus albomyces with an intact trinuclear copper site (2002), Nat. Struct. Biol., 9, 601-605.
[Martins 2002] Martins, L.O.; Soares, C.M.; Pereira, M.M.; Teixeira, M.; Costa, T.; Jones, G.H.; Henriques, A.O. Molecular and biochemical characterization of a highly stable bacterial laccase that occurs as a structural component of the Bacillus subtilis endospore coat (2002), J. Biol. Chem., 277, 18849-18859.
[Kiiskinen 2002] Kiiskinen, L.L.; Viikari, L.; Kruus, K. Purification and characterisation of a novel laccase from the ascomycete Melanocarpus albomyces (2002), Appl. Microbiol. Biotechnol., 59, 198-204.
[Kiiskinen 2004] Kiiskinen, L.L.; Kruus, K.; Bailey, M.; Ylosmaki, E.; Siika-Aho, M.; Saloheimo, M. Expression of Melanocarpus albomyces laccase in Trichoderma reesei and characterization of the purified enzyme (2004), Microbiology, 150, 3065-3074.
[Hakulinen 2006] Hakulinen, N.; Kruus, K.; Koivula, A.; Rouvinen, J. A crystallographic and spectroscopic study on the effect of X-ray radiation on the crystal structure of Melanocarpus albomyces laccase (2006), Biochem. Biophys. Res. Commun., 350, 929-934.
[Durao 2006] Durao, P.; Bento, I.; Fernandes, A.T.; Melo, E.P.; Lindley, P.F.; Martins, L.O. Perturbations of the T1 copper site in the CotA laccase from Bacillus subtilis: structural, biochemical, enzymatic and stability studies (2006), J. Biol. Inorg. Chem., 11, 514-526.
[Melo 2007] Melo, E.P.; Fernandes, A.T.; Durao, P.; Martins, L.O. Insight into stability of CotA laccase from the spore coat of Bacillus subtilis (2007), Biochem. Soc. Trans., 35, 1579-1582.
[Durao 2008a] Durao, P.; Chen, Z.; Fernandes, A.T.; Hildebrandt, P.; Murgida, D.H.; Todorovic, S.; Pereira, M.M.; Melo, E.P.; Martins, L.O. Copper incorporation into recombinant CotA laccase from Bacillus subtilis: characterization of fully copper loaded enzymes (2008), J. Biol. Inorg. Chem., 13, 183-193.
[Durao 2008b] Durao, P.; Chen, Z.; Silva, C.S.; Soares, C.M.; Pereira, M.M.; Todorovic, S.; Hildebrandt, P.; Bento, I.; Lindley, P.F.; Martins, L.O. Proximal mutations at the type 1 copper site of CotA laccase: spectroscopic, redox, kinetic and structural characterization of I494A and L386A mutants (2008), Biochem. J., 412, 339-346.
[Andberg 2009] Andberg, M.; Hakulinen, N.; Auer, S.; Saloheimo, M.; Koivula, A.; Rouvinen, J.; Kruus, K. Essential role of the C-terminus in Melanocarpus albomyces laccase for enzyme production, catalytic properties and structure (2009), FEBS J., 276, 6285-6300.
[Frasconi 2010] Frasconi, M.; Favero, G.; Boer, H.; Koivula, A.; Mazzei, F. Kinetic and biochemical properties of high and low redox potential laccases from fungal and plant origin (2010), Biochim. Biophys. Acta, 1804, 899-908.
[Reiss 2011] Reiss, R.; Ihssen, J.; Thoeny-Meyer, L. Bacillus pumilus laccase: a heat stable enzyme with a wide substrate spectrum (2011), BMC Biotechnol., 11, 9-9.
[Chairin 2013] Chairin, T.; Nitheranont, T.; Watanabe, A.; Asada, Y.; Khanongnuch, C.; Lumyong, S. Purification and characterization of the extracellular laccase produced by Trametes polyzona WR710-1 under solid-state fermentation (2013), J. Basic Microbiol., 54, 35-43.
[Gupta 2010] Gupta, N.; Farinas, E. Directed evolution of CotA laccase for increased substrate specificity using Bacillus subtilis spores (2010), Protein Eng., 23, 679-682.
[Qiao 2017] Qiao, W.; Chu, J.; Ding, S.; Song, X.; Yu, L. Characterization of a thermo-alkali-stable laccase from Bacillus subtilis cjp3 and its application in dyes decolorization (2017), J. Environ. Sci. Health A, 52, 710-717 .
[Kumar 2016] Kumar, S.; Jain, K.K.; Rani, S.; Bhardwaj, K.N.; Goel, M.; Kuhad, R.C. In-vitro refolding and characterization of recombinant laccase (CotA) from Bacillus pumilus MK001 and its potential for phenolics degradation (2016), Mol. Biotechnol., 58, 789-800 .
[Ihssen 2017] Ihssen, J.; Jankowska, D.; Ramsauer, T.; Reiss, R.; Luchsinger, R.; Wiesli, L.; Schubert, M.; Thoeny-Meyer, L.; Faccio, G. Engineered Bacillus pumilus laccase-like multi-copper oxidase for enhanced oxidation of the lignin model compound guaiacol (2017), Protein Eng. Des. Sel., 30, 449-453 .
[Stanzione 2020] Stanzione, I.; Pezzella, C.; Giardina, P.; Sannia, G.; Piscitelli, A. Beyond natural laccases extension of their potential applications by protein engineering (2020), Appl. Microbiol. Biotechnol., 104, 915-924 .
[Ezike 2020] Ezike, T.C.; Ezugwu, A.L.; Udeh, J.O.; Eze, S.O.O.; Chilaka, F.C. Purification and characterisation of new laccase from Trametes polyzona WRF03 (2020), Biotechnol. Rep., 28, e00566 .
[Guan 2018] Guan, Z.B.; Luo, Q.; Wang, H.R.; Chen, Y.; Liao, X.R. Bacterial laccases promising biological green tools for industrial applications (2018), Cell. Mol. Life Sci., 75, 3569-3592 .
[Aka 2021] Aka, B.Z.E.; Djeni, T.N.; Konan, H.K.; Semeniuc, C.A.; Rotar, A.M.; Suharoschi, R.; Dje, M.K. Characterization of a potential isozyme laccase from Trametes polyzona MPS1-3 and its contribution to palm oil mill effluent treatment (2021), Curr. Microbiol., 78, 3246-3257 .